MNXR199772: reaction in the MetaNetX namespace

Reaction: CO2 (MNXM13) + (5S)-5-hydroxy-3,6,6-trimethylhept-2-enoyl-[AprC acyl-carrier protein] (MNXM1562654) = (5S)-3-acetyl-6,6-dimethyl-5-hydroxy-hept-2-enoyl-[AprC acyl-carrier protein] (MNXM1562618) + H(+) (MNXM1)
Mass and charge balanced.
Compounds:
- CO2 (MNXM13; chebi:16526), CO2, charge 0, SMILES O=C=O
- (5S)-5-hydroxy-3,6,6-trimethylhept-2-enoyl-[AprC acyl-carrier protein] (MNXM1562654; metacycM:5-OH-3-6-6-TriMe-Hept-2-enoyl-AprC), C24H41N3O10PS*2, charge -1, SMILES [*]N[C@@H](COP(=O)([O-])OCC(C)(C)[C@@H](O)C(=O)NCCC(=O)NCCSC(=O)/C=C(\C)C[C@H](O)C(C)(C)C)C([*])=O
- (5S)-3-acetyl-6,6-dimethyl-5-hydroxy-hept-2-enoyl-[AprC acyl-carrier protein] (MNXM1562618; metacycM:3-Ac-5-OH-6-6-DiMe-Hept-2-enoyl-AprC), C25H40N3O12PS*2, charge -2, SMILES [*]N[C@@H](COP(=O)([O-])OCC(C)(C)[C@@H](O)C(=O)NCCC(=O)NCCSC(=O)/C=C(\CC(=O)[O-])C[C@H](O)C(C)(C)C)C([*])=O
- H(+) (MNXM1; mnx:PROTON), H, charge 1, SMILES [H+]
EC numbers: 4.1.1.ai

The same reaction in each source database:
- MetaCyc RXN-23080: (5S)-3-acetyl-6,6-dimethyl-5-hydroxy-hept-2-enoyl-[AprC acyl-carrier protein] + H+ => (5S)-5-hydroxy-3,6,6-trimethylhept-2-enoyl-[AprC acyl-carrier protein] + CO2
